SHISA5 (Homo sapiens): relations recorded in Comparative Toxicogenomics Database
This database curates links between chemicals and genes. Its gene-to-gene pairs are inferred by rule, often only because both genes are linked to the same chemical, so the cited papers may not show a direct effect.

SHISA5 has its expression controlled by TP53 [PMID 19946333].
SHISA5 is affected by 2,3,7,8-tetrachlorodibenzodioxine [PMID 21570461, 22574217, 34747641]; Copper [PMID 30911355]; all-trans-retinoic acid [PMID 33167477]; atrazine [PMID 22378314]; bisphenol A [PMID 25047013, 25181051]; cadmium atom [PMID 35301059]; chelator [PMID 30911355]; chloropicrin [PMID 26352163]; copper(II) sulfate [PMID 19549813]; cyclosporin A [PMID 20106945]; diazinon [PMID 22964155]; paracetamol [PMID 21420995, 33387578]; pinostrobin [PMID 37777166]; sunitinib [PMID 31533062]; temozolomide [PMID 31758290]; thimerosal [PMID 27188386]; valproic acid [PMID 29154799]; vorinostat [PMID 27188386].